Pathway figure: Adenosine Kinase on Deoxyribonucleic Acid Methylation: Adenosine Receptor-Independent Pathway in Cancer Therapy
Paper: Adenosine Kinase on Deoxyribonucleic Acid Methylation: Adenosine Receptor-Independent Pathway in Cancer Therapy. Hao-Yun Luo, et al. Front Pharmacol. 2022;13:908882. PMC9200284, F1
Text mining of the figure suggests these Homo sapiens genes: DNMT3A, DNMT3B, TDG, DNMT1

Caption: Overview of DNA methylation in CpG of the gene promoter region.
